PC12 Cell Differentiation (SBML model, repository sybila/biodivine-boolean-models)

Publication: PMID 27148350

The nerve growth factor NGF has been shown to cause cell fate decisions toward either differentiation or proliferation depending on the relative activity of downstream pERK, pAKT, or pJNK signaling. However, how these protein signals are translated into and fed back from transcriptional activity to complete cellular differentiation over a time span of hours to days is still an open question. Comparing the time-resolved transcriptome response of NGF- or EGF-stimulated PC12 cells over 24 h in combination with protein and phenotype data we inferred a dynamic Boolean model capturing the temporal sequence of protein signaling, transcriptional response and subsequent autocrine feedback. Network topology was optimized by fitting the model to time-resolved transcriptome data under MEK, PI3K, or JNK inhibition. The integrated model confirmed the parallel use of MAPK/ERK, PI3K/AKT, and JNK/JUN for PC12 cell differentiation. Redundancy of cell signaling is demonstrated from the inhibition of the different MAPK pathways. As suggested in silico and confirmed in vitro, differentiation was substantially suppressed under JNK inhibition, yet delayed only under MEK/ERK inhibition. Most importantly, we found that positive transcriptional feedback induces bistability in the cell fate switch. De novo gene expression was necessary to activate autocrine feedback that caused Urokinase-Type Plasminogen Activator (uPA) Receptor signaling to perpetuate the MAPK activity, finally resulting in the expression of late, differentiation related genes. Thus, the cellular decision toward differentiation depends on the establishment of a transcriptome-induced positive feedback between protein signaling and gene expression thereby constituting a robust control between proliferation and differentiation.

Compartments: extracellular; cytosol

Species
- NGF [extracellular]: symbol S_43; fixed. nerve growth factor
- AKT [cytosol]: symbol S_1; initial 0; levels 0-1. protein kinase B
- CREB [cytosol]: symbol S_2; initial 0; levels 0-1. Cyclic AMP-responsive element-binding protein Gene: CREB1 UniProt ID: P16220 Gene ID: 1385
- SHC [cytosol]: symbol S_3; initial 0; levels 0-1. SHC-transforming protein
- Egr1 [cytosol]: symbol S_4; initial 0; levels 0-1. Early growth response protein 1 Gene: EGR1 UniProt ID: P18146 Gene ID: 1958
- Dusp6 [cytosol]: symbol S_5; initial 0; levels 0-1. Dual specificity protein phosphatase 6 Gene: DUSP6 UniProt ID: Q16828 Gene ID: 1848
- ARC [cytosol]: symbol S_6; initial 0; levels 0-1. Activity-regulated cytoskeleton-associated protein Gene: ARC UniProt ID: Q7LC44 Gene ID: 23237
- GRB2 [cytosol]: symbol S_7; initial 0; levels 0-1. Growth factor receptor-bound protein 2 Gene: GRB2 UniProt ID: P62993 Gene ID: 2885
- JUND [cytosol]: symbol S_8; initial 0; levels 0-1. Transcription factor jun-D Gene: JUND UniProt ID: P17535 Gene ID: 3727
- FOS [cytosol]: symbol S_9; initial 0; levels 0-1. Proto-oncogene c-Fos Gene: FOS UniProt OD: P01100 Gene ID: 2353
- SRF [cytosol]: symbol S_10; initial 0; levels 0-1. Serum response factor Gene: SRF UniProt ID: P11831 Gene ID: 6722
- Mapk3k [cytosol]: symbol S_11; initial 0; levels 0-1. Mitogen-activated protein kinase kinase kinase 3 Gene: MAP3K3 UniProt D: Q99759 Gene ID: 4215
- uPA/PLAT [cytosol]: symbol S_12; initial 0; levels 0-1. Urokinase plasminogen activator/Tissue-type plasminogen activator Gene: PLAU/PLAT UniProt ID: P00749/P00750 Gene ID: 5328/5327
- AP1 [cytosol]: symbol S_13; initial 0; levels 0-1. Activator Protein-1 AP1 is a general term for a dimeric transcription factor composed of Jun, Fos, or ATF.
- MKK7 [cytosol]: symbol S_14; initial 0; levels 0-1. Dual specificity mitogen-activated protein kinase kinase 7 Gene: MAP2K7 UniProt ID: O14733 Gene ID: 6885
- RAP1 [cytosol]: symbol S_15; initial 0; levels 0-1. Telomeric repeat-binding factor 2-interacting protein 1 Gene: TERF2IP UniProt ID: Q9NYB0 Gene ID: 54386
- uPAR [cytosol]: symbol S_16; initial 0; levels 0-1. Urokinase plasminogen activator receptor.
- PI3K [cytosol]: symbol S_17; initial 0; levels 0-1. phosphoinositide 3-kinase
- ERK [cytosol]: symbol S_18; initial 0; levels 0-1. extracellular signal-regulated kinase
- Itga1 [cytosol]: symbol S_19; initial 0; levels 0-1. Integrin, Alpha 1 Gene: ITGA1 UniProt ID: P56199 Gene ID: 3672
- Fosl1 [cytosol]: symbol S_20; initial 0; levels 0-1. Fos-related antigen 1 Gene: FOSL1 UniProt ID: P15407 Gene ID: 8061
- PKC [cytosol]: symbol S_21; initial 0; levels 0-1. protein kinase C
- ATF2 [cytosol]: symbol S_22; initial 0; levels 0-1. Cyclic AMP-dependent transcription factor ATF-2 Gene: ATF2 UniProt ID: P15336 Gene ID: 1386
- Ca2+ [cytosol]: symbol S_23; initial 0; levels 0-1. Calcium ion
- Mmp3/10 [cytosol]: symbol S_24; initial 0; levels 0-1. matrix metallopeptidase 3/matrix metallopeptidase 10 (stromelysin 2) Stromelysin-1/Stromelysin-2 Gene: MMP3/MMP10 UniProt ID: P08254/P09238 Gene ID: 4314/4319
- KLF10 [cytosol]: symbol S_25; initial 0; levels 0-1. Krueppel-like factor 10 Gene: KLF10 UniProt ID: Q13118 Gene ID: 7071
- C3G [cytosol]: symbol S_26; initial 0; levels 0-1. Rap guanine nucleotide exchange factor 1 Gene: RAPGEF1 UniProt ID: Q13905 Gene ID: 2889
- DAG [cytosol]: symbol S_27; initial 0; levels 0-1. diacylglycerol
- KLF4 [cytosol]: symbol S_28; initial 0; levels 0-1. Krueppel-like factor 4 Gene: KLF4 UniProt ID: O43474 Gene ID: 9314
- MSK1/2 [cytosol]: symbol S_29; initial 0; levels 0-1. Ribosomal protein S6 kinase alpha-5/Ribosomal protein S6 kinase alpha-4 Gene: RPS6KA5/RPS6KA4 UniProt ID: O75582/O75676 Gene ID: 9252/8986
- RAC1 [cytosol]: symbol S_30; initial 0; levels 0-1. Ras-related C3 botulinum toxin substrate 1 Gene: RAC1 UniProt ID: P63000 Gene ID: 5879
- KLF5 [cytosol]: symbol S_31; initial 0; levels 0-1. Krueppel-like factor 5 Gene: KLF5 UniProt ID: Q13887 Gene ID: 688
- TrkA [cytosol]: symbol S_32; initial 0; levels 0-1. tyrosine kinase receptor A Gene: NTRK1 UniProt ID: P04629 Gene ID: 4914
- MKK6 [cytosol]: symbol S_33; initial 0; levels 0-1. Dual specificity mitogen-activated protein kinase kinase 6 Gene: MAP2K6 UniProt ID: P52564 Gene ID: 9064
- MEK [cytosol]: symbol S_34; initial 0; levels 0-1. mitogen-activated protein kinase kinase Gene: MAP2K1 UniProt ID: Q02750 Gene ID: 5604
- SOS [cytosol]: symbol S_35; initial 0; levels 0-1. Son of sevenless Gene: SOS1 UniProt ID: Q07889 Gene ID: 6654
- Plasmin [cytosol]: symbol S_36; initial 0; levels 0-1. Plasminogen Gene: PLG UniProt ID: P00747 Gene ID: 5340
- ZFP36 [cytosol]: symbol S_37; initial 0; levels 0-1. Tristetraprolin Gene: ZFP36 UniProt ID: P26651 Gene ID: 7538
- JNK [cytosol]: symbol S_38; initial 0; levels 0-1. c-Jun N-terminal kinase
- JUNB [cytosol]: symbol S_39; initial 0; levels 0-1. Transcription factor jun-B Gene: JUNB UniProt ID: P17275 Gene ID: 3726
- FAK [cytosol]: symbol S_40; initial 0; levels 0-1. Focal adhesion kinase 1 Gene: PTK2 UniProt ID: Q05397 Gene ID: 5747
- Maff [cytosol]: symbol S_41; initial 0; levels 0-1. Transcription factor MafF Gene: MAFF UniProt ID: Q9ULX9 Gene ID: 23764
- KLF6 [cytosol]: symbol S_42; initial 0; levels 0-1. Krueppel-like factor 6 Gene: KLF6 UniProt ID: Q99612 Gene ID: 1316
- G(i/o) [cytosol]: symbol S_44; initial 0; levels 0-1. Family of heterotrimeric G-proteins
- RSK [cytosol]: symbol S_45; initial 0; levels 0-1. ribosomal s6 kinase
- CITED2 [cytosol]: symbol S_46; initial 0; levels 0-1. Cbp/p300-interacting transactivator 2 Gene: CITED2 UniProt ID: Q99967 Gene ID: 10370
- MEKK1 [cytosol]: symbol S_47; initial 0; levels 0-1. Mitogen-activated protein kinase kinase 1 Gene: MAP3K1 UniProt ID: Q13233 Gene ID: 4214
- Stat3 [cytosol]: symbol S_48; initial 0; levels 0-1. Signal transducer and activator of transcription 3 Gene: STAT3 UniProt ID: P40763 Gene ID: 6774
- ETS1 [cytosol]: symbol S_49; initial 0; levels 0-1. Protein C-ets-1 Gene: ETS1 UniProt ID: P14921 Gene ID: 2113
- ECM [cytosol]: symbol S_50; initial 0; levels 0-1. extracellular matrix
- Npy [cytosol]: symbol S_51; initial 0; levels 0-1. Pro-neuropeptide Y Gene: NPY UniProt ID: P01303 Gene ID: 4852
- NPYY1 [cytosol]: symbol S_52; initial 0; levels 0-1. Neuropeptide Y receptor type 1 Gene: NPY1R UniProt ID: P25929 Gene ID: 4886
- RAS [cytosol]: symbol S_53; initial 0; levels 0-1. GTPase Ras
- MEKK4 [cytosol]: symbol S_54; initial 0; levels 0-1. Mitogen-activated protein kinase kinase 4 Gene: MAP3K4 UniProt ID: Q9Y6R4 Gene ID: 4216
- MYC [cytosol]: symbol S_55; initial 0; levels 0-1. Myc proto-oncogene protein Gene: MYC UniProt ID: P01106 Gene ID: 4609
- KLF2 [cytosol]: symbol S_56; initial 0; levels 0-1. Krueppel-like factor 2 Gene: KLF2 UniProt ID: Q9Y5W3 Gene ID: 10365
- PLC [cytosol]: symbol S_57; initial 0; levels 0-1. phospholipase C
- BTG2 [cytosol]: symbol S_58; initial 0; levels 0-1. BTG Family Member 2 Gene: BTG2 UniProt ID: P78543 Gene ID: 7832
- P38 [cytosol]: symbol S_59; initial 0; levels 0-1. P38 mitogen-activated protein kinases
- FRS2 [cytosol]: symbol S_60; initial 0; levels 0-1. Fibroblast growth factor receptor substrate 2 Gene: FRS2 UniProt ID: Q8WU20 Gene ID: 10818 Gene ID: 10818
- RAF [cytosol]: symbol S_61; initial 0; levels 0-1. RAF proto-oncogene serine/threonine-protein kinase Gene: RAF1 UniProt ID: P04049 Gene ID: 5894
- P53 [cytosol]: symbol S_62; initial 0; levels 0-1. Cellular tumor antigen p53 Gene: TP53 UniProt ID: P04637 Gene ID: 7157

Logical rules
- AKT [cytosol]: level 1 if S_17 = 1; otherwise 0
   inputs: PI3K [cytosol] (activates)
   PI3K activates AKT.
- CREB [cytosol]: level 1 if S_29 = 1 or S_1 = 1 or S_45 = 1; otherwise 0
   inputs: RSK [cytosol] (activates), AKT [cytosol] (activates), MSK1/2 [cytosol] (activates)
   RSK activates CREB. MSK1/2 activates CREB. AKT activates CREB.
- SHC [cytosol]: level 1 if S_32 = 1 or S_40 = 1; otherwise 0
   inputs: TrkA [cytosol] (activates), FAK [cytosol] (activates)
   FAK activates SHC. TrkA activates SHC.
- Egr1 [cytosol]: level 1 if S_38 = 1 or S_18 = 1 or S_1 = 1; otherwise 0
   inputs: JNK [cytosol] (activates), AKT [cytosol] (activates), ERK [cytosol] (activates)
   JNK activates Egr1. AKT activates Egr1. ERK activates Egr1.
- Dusp6 [cytosol]: level 1 if S_49 = 1; otherwise 0
   inputs: ETS1 [cytosol] (activates)
   ETS1 activates Dusp6.
- ARC [cytosol]: level 1 if S_2 = 1 or S_4 = 1; otherwise 0
   inputs: CREB [cytosol] (activates), Egr1 [cytosol] (activates)
   Egr1 activates ARC. CREB activates ARC.
- GRB2 [cytosol]: level 1 if S_3 = 1; otherwise 0
   inputs: SHC [cytosol] (activates)
   SHC activates GRB2.
- JUND [cytosol]: level 1 if S_38 = 1 or S_18 = 1; otherwise 0
   inputs: JNK [cytosol] (activates), ERK [cytosol] (activates)
   ERK activates JUND. JNK activates JUND.
- FOS [cytosol]: level 1 if S_1 = 1 or S_38 = 1 or S_18 = 1; otherwise 0
   inputs: AKT [cytosol] (activates), JNK [cytosol] (activates), ERK [cytosol] (activates)
   AKT activates FOS. ERK activates FOS. JNK activates FOS.
- SRF [cytosol]: level 1 if S_45 = 1; otherwise 0
   inputs: RSK [cytosol] (activates)
   RSK activates SRF.
- Mapk3k [cytosol]: level 1 if S_54 = 1; otherwise 0
   inputs: MEKK4 [cytosol] (activates)
   MEKK4 activates Mapk3k.
- uPA/PLAT [cytosol]: level 1 if S_16 = 1; otherwise 0
   inputs: uPAR [cytosol] (activates)
   uPAR activates uPA/PLAT.
- AP1 [cytosol]: level 1 if S_39 = 1 or S_8 = 1 or S_20 = 1 or S_9 = 1; otherwise 0
   inputs: FOS [cytosol] (activates), JUND [cytosol] (activates), JUNB [cytosol] (activates), Fosl1 [cytosol] (activates)
   FOS activates AP1. Fosl1 activates AP1. JUNB activates AP1. JUND activates AP1.
- MKK7 [cytosol]: level 1 if S_47 = 1; otherwise 0
   inputs: MEKK1 [cytosol] (activates)
   MEKK1 activates MKK7.
- RAP1 [cytosol]: level 1 if S_26 = 1; otherwise 0
   inputs: C3G [cytosol] (activates)
   C3G activates RAP1.
- uPAR [cytosol]: level 1 if S_13 = 1; otherwise 0
   inputs: AP1 [cytosol] (activates)
   AP1 activates uPAR.
- PI3K [cytosol]: level 1 if S_32 = 1; otherwise 0
   inputs: TrkA [cytosol] (activates)
   TrkA activates PI3K.
- ERK [cytosol]: level 1 if S_34 = 1; otherwise 0
   inputs: MEK [cytosol] (activates)
   MEK activates ERK.
- Itga1 [cytosol]: level 1 if S_50 = 1; otherwise 0
   inputs: ECM [cytosol] (activates)
   ECM activates Itga1.
- Fosl1 [cytosol]: level 1 if S_1 = 1 or S_18 = 1 or S_38 = 1; otherwise 0
   inputs: AKT [cytosol] (activates), JNK [cytosol] (activates), ERK [cytosol] (activates)
   JNK activates Fosl1. ERK activates Fosl1. AKT activates Fosl1.
- PKC [cytosol]: level 1 if S_27 = 1 or S_23 = 1; otherwise 0
   inputs: DAG [cytosol] (activates), Ca2+ [cytosol] (activates)
   Ca2+ activates PKC. DAG activates PKC.
- ATF2 [cytosol]: level 1 if S_59 = 1 or S_18 = 1 or S_38 = 1; otherwise 0
   inputs: P38 [cytosol] (activates), JNK [cytosol] (activates), ERK [cytosol] (activates)
   JNK activates ATF2. ERK activates ATF2. P38 activates ATF2.
- Ca2+ [cytosol]: level 1 if S_57 = 1; otherwise 0
   inputs: PLC [cytosol] (activates)
   PLC activates Ca2+.
- Mmp3/10 [cytosol]: level 1 if S_36 = 1; otherwise 0
   inputs: Plasmin [cytosol] (activates)
   Plasmin activates Mmp3/10.
- KLF10 [cytosol]: level 1 if S_1 = 1 or S_18 = 1 or S_38 = 1; otherwise 0
   inputs: AKT [cytosol] (activates), JNK [cytosol] (activates), ERK [cytosol] (activates)
   AKT activates KLF10. ERK activates KLF10. JNK activates KLF10.
- C3G [cytosol]: level 1 if S_60 = 1; otherwise 0
   inputs: FRS2 [cytosol] (activates)
   FRS2 activates C3G.
- DAG [cytosol]: level 1 if S_57 = 1; otherwise 0
   inputs: PLC [cytosol] (activates)
   PLC activates DAG.
- KLF4 [cytosol]: level 1 if S_38 = 1 or S_18 = 1 or S_1 = 1; otherwise 0
   inputs: JNK [cytosol] (activates), AKT [cytosol] (activates), ERK [cytosol] (activates)
   JNK activates KLF4. AKT activates KLF4. ERK activates KLF4.
- MSK1/2 [cytosol]: level 1 if S_18 = 1 or S_59 = 1; otherwise 0
   inputs: P38 [cytosol] (activates), ERK [cytosol] (activates)
   ERK activates MSK1/2. P38 activates MSK1/2.
- RAC1 [cytosol]: level 1 if S_53 = 1; otherwise 0
   inputs: RAS [cytosol] (activates)
   RAS activates RAC1.
- KLF5 [cytosol]: level 1 if S_62 = 1 or S_1 = 1 or S_18 = 1; otherwise 0
   inputs: AKT [cytosol] (activates), P53 [cytosol] (activates), ERK [cytosol] (activates)
   AKT activates KLF5. ERK activates KLF5. P53 activates KKLF5.
- TrkA [cytosol]: level 1 if S_43 = 1; otherwise 0
   inputs: NGF [extracellular] (activates)
   NGF binds to TrkA.
- MKK6 [cytosol]: level 1 if S_54 = 1; otherwise 0
   inputs: MEKK4 [cytosol] (activates)
   MEKK4 activates MEKK6.
- MEK [cytosol]: level 1 if S_47 = 1 or S_61 = 1; otherwise 0
   inputs: RAF [cytosol] (activates), MEKK1 [cytosol] (activates)
   RAF activates MEK. MEKK1 activates MEK.
- SOS [cytosol]: level 1 if S_7 = 1; otherwise 0
   inputs: GRB2 [cytosol] (activates)
   GRB2 activates SOS.
- Plasmin [cytosol]: level 1 if S_12 = 1; otherwise 0
   inputs: uPA/PLAT [cytosol] (activates)
   uPA/PLAT activates Plasmin.
- ZFP36 [cytosol]: level 1 if S_38 = 1 or S_18 = 1; otherwise 0
   inputs: JNK [cytosol] (activates), ERK [cytosol] (activates)
   ERK activates ZFP36. JNK activates ZFP36.
- JNK [cytosol]: level 1 if S_54 = 1 or S_14 = 1; otherwise 0
   inputs: MEKK4 [cytosol] (activates), MKK7 [cytosol] (activates)
   MEKK4 activates JNK. MEKK7 activates JNK.
- JUNB [cytosol]: level 1 if S_18 = 1 or S_1 = 1 or S_38 = 1; otherwise 0
   inputs: AKT [cytosol] (activates), JNK [cytosol] (activates), ERK [cytosol] (activates)
   AKT activates JUNB. ERK activates JUNB. JNK activates JUNB.
- FAK [cytosol]: level 1 if S_19 = 1 or S_15 = 1; otherwise 0
   inputs: Itga1 [cytosol] (activates), RAP1 [cytosol] (activates)
   Itga1 activates FAK. RAP1 activates FAK.
- Maff [cytosol]: level 1 if S_18 = 1 or S_38 = 1 or S_22 = 1; otherwise 0
   inputs: ATF2 [cytosol] (activates), JNK [cytosol] (activates), ERK [cytosol] (activates)
   ATF2 actvivates Maff. ERK activates Maff. JNK activates Maff.
- KLF6 [cytosol]: level 1 if S_62 = 1 or S_38 = 1; otherwise 0
   inputs: JNK [cytosol] (activates), P53 [cytosol] (activates)
   P53 activates KLF6. JNK activates KLF6.
- G(i/o) [cytosol]: level 1 if S_52 = 1; otherwise 0
   inputs: NPYY1 [cytosol] (activates)
   NPYY1 activates G(i/o).
- RSK [cytosol]: level 1 if S_18 = 1; otherwise 0
   inputs: ERK [cytosol] (activates)
   ERK activates RSK.
- CITED2 [cytosol]: level 1 if S_2 = 1 or S_18 = 1 or S_62 = 1; otherwise 0
   inputs: CREB [cytosol] (activates), P53 [cytosol] (activates), ERK [cytosol] (activates)
   ERK activates CITED2. CREB activates CITED2. P53 activates CITED2.
- MEKK1 [cytosol]: level 1 if S_30 = 1; otherwise 0
   inputs: RAC1 [cytosol] (activates)
   RAC1 activates MEKK1.
- Stat3 [cytosol]: level 1 if S_18 = 1 or S_38 = 1; otherwise 0
   inputs: JNK [cytosol] (activates), ERK [cytosol] (activates)
   ERK activates Stat3. JNK activates Stat3.
- ETS1 [cytosol]: level 1 if S_38 = 1 or S_18 = 1; otherwise 0
   inputs: JNK [cytosol] (activates), ERK [cytosol] (activates)
   JNK activates ETS1. ERK activates ETS1.
- ECM [cytosol]: level 1 if S_24 = 1; otherwise 0
   inputs: Mmp3/10 [cytosol] (activates)
   Mmp3/10 activates ECM.
- Npy [cytosol]: level 1 if S_13 = 1; otherwise 0
   inputs: AP1 [cytosol] (activates)
   AP1 activates Npy.
- NPYY1 [cytosol]: level 1 if S_51 = 1; otherwise 0
   inputs: Npy [cytosol] (activates)
   Npy activates NPYY1.
- RAS [cytosol]: level 1 if S_35 = 1; otherwise 0
   inputs: SOS [cytosol] (activates)
   SOS activates RAS.
- MEKK4 [cytosol]: level 1 if S_30 = 1; otherwise 0
   inputs: RAC1 [cytosol] (activates)
   RAC1 activates MEKK4.
- MYC [cytosol]: level 1 if S_38 = 1 or S_1 = 1 or S_18 = 1; otherwise 0
   inputs: AKT [cytosol] (activates), JNK [cytosol] (activates), ERK [cytosol] (activates)
   AKT activates MYC. ERK activates MYC. JNK activates MYC.
- KLF2 [cytosol]: level 1 if S_18 = 1 or S_38 = 1 or S_1 = 1; otherwise 0
   inputs: JNK [cytosol] (activates), AKT [cytosol] (activates), ERK [cytosol] (activates)
   ERK activates KLF2. AKT activates KLF2. JNK activates KLF2.
- PLC [cytosol]: level 1 if S_44 = 1 or S_32 = 1; otherwise 0
   inputs: TrkA [cytosol] (activates), G(i/o) [cytosol] (activates)
   TrkA activates PLC. G(i/o) activates PLC.
- BTG2 [cytosol]: level 1 if S_1 = 1 or S_38 = 1; otherwise 0
   inputs: AKT [cytosol] (activates), JNK [cytosol] (activates)
   AKT activates BTG2. JNK activates BTG2.
- P38 [cytosol]: level 1 if S_33 = 1 or S_11 = 1; otherwise 0
   inputs: MKK6 [cytosol] (activates), Mapk3k [cytosol] (activates)
   MKK6 activates P38. Mapk3k activates P38.
- FRS2 [cytosol]: level 1 if S_32 = 1; otherwise 0
   inputs: TrkA [cytosol] (activates)
   TrkA activates FRS2.
- RAF [cytosol]: level 1 if S_53 = 1 or S_21 = 1; otherwise 0
   inputs: RAS [cytosol] (activates), PKC [cytosol] (activates)
   RAS activates RAF. PKC activates RAF.
- P53 [cytosol]: level 1 if S_1 = 1 or S_18 = 1 or S_38 = 1; otherwise 0
   inputs: JNK [cytosol] (activates), AKT [cytosol] (activates), ERK [cytosol] (activates)
   ERK activates P53. AKT activates P53. JNK activates P53.